NOC2LP1 (Homo sapiens): relations recorded in Comparative Toxicogenomics Database

NOC2LP1 is affected by ethylparaben [PMID 37690743]; niclosamide [PMID 36318118].